Regulog: NagQ - Caulobacterales
Species: Caulobacterales
Database: RegPrecise 3
Biological process: N-acetylglucosamine utilization
Effector: N-acetylglucosamine
Regulator family: GntR/Others
Regulator type: Transcription factor
Regulation mode: repressor
Genomes: Caulobacter crescentus CB15 (18 genes); Caulobacter sp. K31 (4 genes); Caulobacter segnis ATCC 21756 (12 genes)
Most common sites: CATTCCATTTTAATACCA, AAGACCAAAAAGAAACCA, TGGTTTCTTTTTGGTCTT, TGGCACTATAATGGTATT, GATGCCAATGTGAGACCA, AAGCCCAATTCGATACCA

Regulated gene orthologs, most conserved first:
- nagQ (Transcriptional regulator of N-Acetylglucosamine utilization, GntR family): 3 of 3 genomes (CC0536, Caul_0291, Cseg_3142)
- nagB2 (Glucosamine-6-phosphate deaminase [isomerizing], alternative (EC 3.5.99.6)): 3 of 3 genomes (CC0535, Caul_0290, Cseg_3143)
- nagA (N-acetylglucosamine-6-phosphate deacetylase (EC 3.5.1.25)): 3 of 3 genomes (CC0534, Caul_0289, Cseg_3144)
- omp_nag (N-acetylglucosamine-regulated TonB-dependent outer membrane receptor): 3 of 3 genomes (CC0446, Caul_0292, Cseg_3740)
- hex (Beta-hexosaminidase (EC 3.2.1.52)): 2 of 3 genomes (CC0447, Cseg_3739)
- ptsI (PTS system, glucose-specific IIA component (EC 2.7.1.69) / Phosphocarrier protein of PTS system / Phosphoenolpyruvate-protein phosphotransferase of PTS system (EC 2.7.3.9)): 2 of 3 genomes (CC0448, Cseg_3141)
- nagE (PTS system, N-acetylglucosamine-specific IIB component (EC 2.7.1.69) / PTS system, N-acetylglucosamine-specific IIC component (EC 2.7.1.69)): 2 of 3 genomes (CC0449, Cseg_3140)
- anaG (Alpha-N-acetylglucosaminidase (EC 3.2.1.50)): 1 of 3 genomes (CC0540)
- nagX (N-acetylglucosamine related transporter, NagX): 1 of 3 genomes (CC0541)
- CC0542 (Predicted periplasmic phosphohydrolase): 1 of 3 genomes (CC0542)
